Organism: Pseudomonas aeruginosa PAO1
Location: Cytoplasmic
General function: nucleotide metabolic process, nucleoside metabolic process, purine-containing compound salvage, xanthine metabolic process
Specific function: nitrate reductase activity, transferase activity, transferring pentosyl groups

Protein: xanthine phosphoribosyltransferase (PA5298); also called xpt